Abcg2, Abcc4, Lcn2 mouse PMID:23665398
Organism: Mus musculus
Type: Gene Ontology causal activity model
Gene products: Abcc4, Abcg2, Lcn2

Activities in causal order:
1. activity of Abcg2 [PMID 23665398]
   is causally upstream of or within step 2 (kynurenic acid metabolic process) [PMID 23665398]
2. kynurenic acid metabolic process
   occurs in: plasma [PMID 23665398]
3. activity of Abcc4 [PMID 23665398]
   is causally upstream of or within step 4 (kynurenic acid metabolic process) [PMID 23665398]
4. kynurenic acid metabolic process
   occurs in: plasma [PMID 23665398]
5. activity of Abcg2 [PMID 23665398]
   is causally upstream of or within obsolete L-tryptophan metabolic process [PMID 23665398]
6. activity of Abcc4 [PMID 23665398]
   is causally upstream of or within obsolete L-tryptophan metabolic process [PMID 23665398]
7. transmembrane transporter activity, enabled by Abcg2 [PMID 23665398]
8. transmembrane transporter activity, enabled by Abcc4 [PMID 23665398]
9. activity of Lcn2 [PMID 23665398]